gliotoxin biosynthetic gene cluster (FunBGCs FBGC00058)

Organism: Aspergillus fumigatus Af293
Core enzymes: NRPS

Genes, in cluster order
- gliT (AAW03299.1; 334 aa, -): thioredoxin reductase GliT
- gliF (AAW03300.1; 506 aa, +): cytochrome P450 monooxygenase GliF
- gliN (AAW03301.1; 284 aa, +): methyltransferase GliN
- gliA (AAW03302.1; 542 aa, -): major facilitator superfamily transporter GliA
- gliK (AAW03303.1; 273 aa, -): gamma-glutamyl cyclotransferase GliK
- gliG (AAW03304.1; 257 aa, +): glutathione S-transferase GliG
- gliM (AAW03305.1; 439 aa, +): methyltransferase GliM
- gliC (AAW03306.1; 512 aa, -): cytochrome P450 monooxygenase GliC
- gliP (AAW03307.1; 2125 aa, +): nonribosomal peptide synthetase GliP
- gliJ (AAW03308.1; 392 aa, -): dipeptidase GliJ
- gliI (AAW03309.1; 454 aa, +): aminotransferase GliI
- gliZ (AAW03310.1; 470 aa, -): transcription factor GliZ

References: PMID 15979823, doi:10.1016/j.femsle.2005.05.046